Level of organisation: Cellular
Component: process cell proliferation (GO:0008283), object epithelial cell (CL:0000066), action increased
Component: process cell proliferation (GO:0008283), object mesothelial cell (CL:0000077), action increased
Upstream events: Increase, Respiratory or Squamous Metaplasia; Increase, Mutations; Increase, Chromosomal aberrations; Increased, DNA damage and mutation; Genomic instability; Deposition of Energy; modulation, Extracellular Matrix Composition
Downstream events: Increase, Mutations in Critical Genes; Increase, Site of Contact Nasal Tumors; Increase, lung cancer; Lung cancer; Increased, mesotheliomas; Occurrence of Cataracts; Liver Cancer
Taxa (evidence): rat (high), mouse (high), human (high)
Life stages: All life stages (high)
Sex: Unspecific (high)

Name: Increase, Cell Proliferation
Key event 870, AOP-Wiki

Part of:
- Intracellular Acidification Induced Olfactory Epithelial Injury Leading to Site of Contact Nasal Tumors (AOP 136, as key event)
- Deposition of energy leading to lung cancer (AOP 272, as key event)
- Frustrated phagocytosis-induced lung cancer (AOP 303, as key event)
- Frustrated phagocytosis leads to malignant mesothelioma (AOP 409, as key event)
- Aryl hydrocarbon receptor activation leading to lung cancer through sustained NRF2 toxicity pathway (AOP 420, as key event)
- Deposition of Energy by Ionizing Radiation leading to Acute Myeloid Leukemia (AOP 432, as key event)
- Interaction with lung resident cell membrane components leads to lung cancer (AOP 451, as key event)
- Deposition of energy leading to occurrence of cataracts (AOP 478, as key event)
- Co-exposure to microplastics and cadmium leading to progression from NAFLD to liver tumorigenesis (AOP 638, as key event)

How it works:
Throughout their life, cells replicate their organelles and genetic information before dividing to form two new daughter cells, in a process known as cellular proliferation. This replicative process is known as the cell cycle and is subdivided into various stages notably, G1, S, G2, and M in mammals. G1 and G2 are gap phases, separating mitosis and DNA synthesis. Differentiated cells typically remain in G1; however, quiescent cells reside in an optional phase just before G1, known as G0.
Progression through the cycle is dependent on sufficient nutrient availability to provide optimal nucleic acid, protein, and lipid levels, as well as sufficient cell mass. To this end, the cell cycle is mediated by three major checkpoints: the restriction (R) point, or G1/S checkpoint, controlling entry into S phase, the G2/M checkpoint, controlling entry into mitosis, and one more controlling entry into cytokinesis. If conditions are ideal for division, cells will pass the restriction point (G1/S) and begin the activation and expression of genes used for duplicating centrosomes and DNA, eventually leading to proliferation (Cuyàs et al., 2014).
Various protein complexes, known as cyclins, cyclin-dependent kinases (CDKs), and cyclin-dependent kinase inhibitors (CKIs) regulate passage through each phase by activating and inhibiting specific processes (Lovicu et al., 2014). The CDKs are responsible for controlling progression through the cell cycle. They promote DNA synthesis and mitosis, and therefore cell division (Barnum & O’Connell, 2014). Furthermore, growth factors are required to stimulate cell division, but after passing through the restriction point at G1 they are no longer necessary (Lovicu et al., 2014).
In the context of cancer, one hallmark is the sustained and uncontrolled cell proliferation (Hanahan et al., 2011, Portt et al., 2011). When cells obtain a growth advantage due to mutations in critical genes that regulate cell cycle progression, they may begin to proliferate excessively, resulting in hyperplasia and potentially leading to the development of a tumor. This is often achieved through oncogene activation and inactivation of tumor suppressor genes (Hanahan et al., 2011). Cell inactivation and the replacement of these cells can initiate clonal expansion (Heidenreich and Paretzke et al., 2008).
Sustained atrophy/degeneration olfactory epithelium under the influence of a cytotoxic agent leads to adaptive tissue remodeling. Cell types unique to olfactory epithelium, e.g. olfactory neurons, sustentacular cells and Bowmans glands, are replaced by cell types comprising respiratory epithelium or squamous epithelium.

How it is measured or detected:
Two common methods of measuring cell proliferation in vivo are the use of Bromodeoxyuridine (5-bromo-2'-deoxyuridine, BrdU) labeling (Pera, 1977), and Ki67 immunostaining (Grogan, 1988). BrdU is a synthetic analogue of the nucleoside Thymidine. BrDu is incorporated into DNA synthesized during the S1 phase of cell replication and is stable for long periods. Labeling of dividing cells by BrdU is accomplished by infusion, bolus injection, or implantation of osmotic pumps containing BrdU for a period of time sufficient to generate measureable numbers of labeled cells. Tissue sections are stained immunhistochemically with antibodies for BrdU and labeled cells are counted as dividing cells. Similarly, 5-iodo-2'-deoxyuridine (IdU) is another analogue of thymidine used to measure cell proliferation as it is also incorporated into DNA during its synthesis (Devine & Behbehani, 2021). Ki67 is a cellular marker of replication not found in quiescent cells (Roche, 2015). Direct immunohistochemical staining of cells for protein Ki67 using antibodies is an alternative to the use of BrdU, with the benefit of not requiring a separate treatment (injection for pulse-labeling). Cells positive for Ki67 are counted as replicating cells. Replicating cell number is reported per unit tissue area or per cell nuclei (Bogdanffy, 1997). Listed below are common methods for detecting the KE, however there may be other comparable methods that are not listed.
Assay Name | References | Description | OECD Approved Assay
CyQuant Cell Proliferation Assay | Jones et al., 2001 | DNA-binding dye is added to cell cultures, and the dye signal is measured directly to provide a cell count and thus an indication of cellular proliferation | N/A
Nucleotide Analog Incorporation Assays (e.g. BrdU, EdU) | Romar et al., 2016, Roche; 2013 | Nucleoside analogs are added to cells in culture or injected into animals and become incorporated into the DNA at different rates, depending on the level of cellular proliferation; Antibodies conjugated to a peroxidase or fluorescent tag are used for quantification of the incorporated nucleoside analogs using techniques such as ELISA, flow cytometry, or microscopy | Yes (No. 442B)
Cytoplasmic Proliferation Dye Assays | Quah & Parish, 2012 | Cells are incubated with a cytoplasmic dye of a certain fluorescent intensity; Cell divisions decrease the intensity in such a way that the number of divisions can be calculated using flow cytometry measurements | N/A
Colourimetric Dye Assays | Vega-Avila & Pugsley, 2011; American Type Culture Collection | Cells are incubated with a dye that changes colour following metabolism; Colour change can be measured and extrapolated to cell number and thus provide an indication of cellular proliferation rates | N/A
BrdU, Ki67, IdU Quantification - Flow Cytometry | Ligasová et al., 2017; Devine & Behehani, 2021; Kim & Sederstrom, 2015 | Measurement of cell proliferation biomarkers by flow cytometry, normalized to total levels of BrdU, Ki67 or IdU. | No

Taxonomic applicability:
Cell proliferation is a central process supporting development, tissue homeostasis and carcinogenesis, each of which occur in all vertebrates. This key event has been observed nasal tissues of rats exposed to the chemical initiator vinyl acetate. In general, cell proliferation is necessary in the biological development and reproduction of most organisms. This KE is thus relevant and applicable to all multicellular cell types, tissue types, and taxa.
Life stage applicability: This key event is not life stage specific (Fujimichi and Hamada, 2014; Barnard et al., 2022).
Sex applicability: This key event is not sex specific (Markiewicz et al., 2015).
Evidence for perturbation by a stressor: There is a large body of evidence supporting the effectiveness of ionizing radiation, UV, and mechanical wounding as stressors for increased cell proliferation. These stressors can be subdivided into X-rays (van Sallmann, 1951; Ramsell and Berry, 1966; Richards, 1966; Riley et al., 1988; Riley et al., 1989; Kleiman et al., 2007; Pendergrass et al., 2010; Fujimichi and Hamada, 2014, Markiewicz et al., 2015; Bahia et al., 2018), 60Co γ-rays (Hanna and O’Brien, 1963; Barnard et al., 2022; McCarron et al., 2021), 137Cs γ-rays (Andley and Spector, 2005), neutrons (Richards, 1966; Riley et al., 1988; Riley et al., 1989), 40Ar (Worgul et al., 1986), 56Fe (Riley et al., 1989), UVB (Söderberg et al., 1986; Andley et al., 1994; Cheng et al., 2019), UVC (Trenton and Courtois, 1981), and mechanical wounding (Riley et al., 1989).

References:
Andley, U. P. et al. (1994), “Modulation of lens epithelial cell proliferation by enhanced prostaglandin synthesis after UVB exposure”, Investigative Ophthalmology & Visual Science, Vol. 35/2, Rockville, pp. 374-381
Andley, U. and A. Spector (2005), “Peroxide resistance in human and mouse lens epithelial cell lines is related to long-term changes in cell biology and architecture”, Free Radical Biology & Medicine, Vol. 39/6, Elsevier B.V, United States, https://doi.org/10.1016/j.freeradbiomed.2005.04.028
Bahia, S. et al. (2018), “Oxidative and nitrative stress-related changes in human lens epithelial cells following exposure to X-rays”, International journal of radiation biology, Vol. 94/4, England, https://doi.org/10.1080/09553002.2018.1439194
Barnard, S. et al. (2022), “Lens Epithelial Cell Proliferation in Response to Ionizing Radiation.”, Radiation Research, Vol. 197/1, Radiation Research Society, United States, https://doi.org/10.1667/RADE-20-00294.1
Barnum, K. and M. O’Connell (2014), “Cell cycle regulation by checkpoints”, in Cell cycle control, Springer, New York, http://doi.org/ 10.1007/978-1-4939-0888-2
Bogdanffy. et al. (1997). “FOUR-WEEK INHALATION CELL PROLIFERATION STUDY OF THE EFFECTS OF VINYL ACETATE ON RAT NASAL EPITHELIUM”, Inhalation Toxicology, Taylor & Francis. 9: 331-350.
Cheng, T. et al. (2019), “lncRNA H19 contributes to oxidative damage repair in the early age-related cataract by regulating miR-29a/TDG axis”, Journal of cellular and molecular medicine, Vol. 23/9, Wiley Subscription Services, Inc. England, https://doi.org/10.1111/jcmm.14489
Cuyàs, E. et al. (2014), “Cell cycle regulation by the nutrient-sensing mammalian target of rapamycin (mTOR) pathway”, in Cell cycle control, Springer, New York, http://dx.doi.org/ 10.1007/978-1-4939-0888-2
Devine,R. D, and G. K. Behbehani (2021), “Use of the Pyrimidine Analog, 5-Iodo-2'-Deoxyuridine (IdU) with Cell Cycle Markers to establish Cell Cycle Phases in a Mass Cytometry Platform”, Journal of visualized experiments. (176). doi:10.3791/60556
Fujimichi, Y. and N. Hamada (2014), “Ionizing irradiation not only inactivates clonogenic potential in primary normal human diploid lens epithelial cells but also stimulates cell proliferation in a subset of this population”, PloS one, Vol. 9/5, e98154, Public Library of Science, United States, https://doi.org/10.1371/journal.pone.0098154
Grogan. et al. (1988). “Independent prognostic significance of a nuclear proliferation antigen in diffuse large cell lymphomas as determined by the monoclonal antibody Ki-67”, Blood. 71: 1157-1160.
Hanna, C. and J. E. O’Brien (1963), “Lens epithelial cell proliferation and migration in radiation cataracts”, Radiation research, Academic Press, Inc, United States, https://doi.org/10.2307/3571405
Hanahan, D. & R. A. Weinberg, (2011),” Hallmarks of cancer: the next generation”, Cell. 144(5):646-74. doi: 10.1016/j.cell.2011.02.013.
Heidenreich WF, Paretzke HG. (2008) Promotion of initiated cells by radiation-induced cell inactivation. Radiat Res. Nov;170(5):613-7. doi: 10.1667/RR0957.1. PMID: 18959457.
Jones, J. L. et al. (2001), Sensitive determination of cell number using the CyQUANT cell proliferation assay. Journal of Immunological Methods. 254(1-2), 85-98. Doi:10.1016/s0022-1759(01)00404-5.
Kim, K. H. and Sederstrom J. M. (2015), “Assaying Cell Cycle Status Using Flow Cytometry.” Current protocols in molecular biology, 111:28.6.1-28.6.11., doi:10.1002/0471142727.mb2806s111
Kleiman, N. J. et al. (2007), “Mrad9 and Atm haplinsufficiency enhance spontaneous and X-ray-induced cataractogenesis in mice”, Radiation research, Vol. 168/5, Radiation Research Society, United States, https://doi.org/10.1667/rr1122.1
Ligasová, A. et al. (2017), “Cell cycle profiling by image and flow cytometry: The optimised protocol for the detection of replicational activity using 5-Bromo-2'-deoxyuridine, low concentration of hydrochloric acid and exonuclease III.” PloS one, 12(4): e0175880, doi:10.1371/journal.pone.0175880
Lovicu, J. et al (2014), “Lens epithelial cell proliferation”, in Lens epithelium and posterior capsular opacification, Springer, Tokyo, http://dx.doi.org/ 10.1007/978-4-431-54300-8_4
Markiewicz, E. et al. (2015), “Nonlinear ionizing radiation-induced changes in eye lens cell proliferation, cyclin K1 expression and lens shape”, Open biology, Vol. 5/4, The Royal Society, England, https://doi.org/10.1098/rsob.150011
McCarron, R. A. et al. (2021), “Radiation-induced lens opacity and cataractogenesis: a lifetime study using mice of varying genetic backgrounds”, Radiation research, Vol. 197/1, Radiation Research Society, United States, https://doi.org/10.1667/RADE-20-00266.1
Pendergrass, W. et al. (2010), “X-ray induced cataract is preceded by LEC loss, and coincident with accumulation of cortical DNA, and ROS; similarities with age-related cataracts”, Molecular vision, Vol. 16, Molecular Vision, United States, pp. 1496-1513
Pera, Mattias and Detzer (1977). “Methods for determining the proliferation kinetics of cells by means of 5-bromodeoxyuridine”, Cell Tissue Kinet.10: 255-264. Doi: 10.1111/j.1365-2184.1977.tb00293.x.
Portt, L. et al. (2011), “Anti-apoptosis and cell survival: a review”, Biochim Biophys Acta. 21813(1):238-59. doi: 10.1016/j.bbamcr.2010.10.010.
Quah, J. C. B. & R. C. Parish (2012), “New and improved methods for measuring lymphocyte proliferation in vitro and in vivo using CFSE-like fluorescent dyes”, Journal of Immunological Methods. 379(1-2), 1-14. doi: 10.1016/j.jim.2012.02.012.
Ramsell, T. G. and R. J. Berry (1966), “Recovery from X-ray damage to the lens. The effects of fractionated X-ray doses observed in rabbit lens epithelium irradiated in vivo”, British Journal of Radiology, Vol. 39/467, England, pp. 853-858
Riley, E. F. et al. (1988), “Recovery of murine lens epithelial cells from single and fractionated doses of X rays and neutrons”, Radiation Research, Vol. 114/3, Academic Press Inc, Oak Brook, https://doi.org/10.2307/3577127
Riley, E. F. et al. (1989), “Comparison of recovery from potential mitotic abnormality in mitotically quiescent lens cells after X, neutron, and 56Fe irradiations”, Radiation Research, Vol. 119/2, United States, pp. 232-254
Richards, R. D. (1966), “Changes in lens epithelium after X-ray or neutron irradiation (mouse and rabbit)”, Transactions of the American Ophthalmological Society, Vol. 64, United States, pp. 700-734
Roche Applied Science, (2013), “Cell Proliferation Elisa, BrdU (Colourmetric) ». Version 16
Romar, A. G., S. T. Kupper & J. S. Divito (2015), “Research Techniques Made Simple: Techniques to Assess Cell Proliferation”, Journal of Investigative Dermatology. 136(1), e1-7. doi: 10.1016/j.jid.2015.11.020.
Söderberg, P. G. et al. (1986), “Unscheduled DNA synthesis in lens epithelium after in vivo exposure to UV radiation in the 300 nm wavelength region”, Acta Ophthalmologica, Vol. 64/2, Blackwell Publishing Ltd, Oxford, UK, https://doi.org/10.1111/j.1755-3768.1986.tb06894.x
Trenton, J. A. and Y. Courtois (1981), “Evolution of the distribution, proliferation and ultraviolet repair capacity of rat lens epithelial cells as a function of maturation and aging”, Mechanisms of Ageing and Development, Vol. 15/3, Elsevier, Ireland, https://doi.org/1016/0047-6374(81)90134-2
Vega-Avila, E. & K. M. Pugsley (2011), “An Overview of Colorimetric Assay Methods Used to Assess Survival or Proliferation of Mammalian Cells”, Proc. West. Pharmacol. Soc. 54, 10-4.
von Sallmann, L. (1951), “Experimental studies on early lens changes after x-ray irradiation III. Effect of X-radiation on mitotic activity and nuclear fragmentation of lens epithelium in normal and cysteine-treated rabbits”, Transactions of the American Ophthalmological Society, Vol. 48, United States, pp. 228-242
Worgul, B. V. et al. (1986), “Accelerated heavy particles and the lens II. Cytopathological changes”, Investigative Ophthalmology and Visual Science, Vol 27/1, pp. 108-114